Organism: Homo sapiens
Category: Metabolic

Description:
Talbutal is a drug that is not metabolized by the human body as determined by current research and biotransformer analysis. Talbutal passes through the liver and is then excreted from the body mainly through the kidney.

Proteins:
Solute carrier organic anion transporter family member 1B1 (SLCO1B1, Q9Y6L6)

Compounds and other labels in the diagram:
Liver; Talbutal

References:
PMID 29126136

Pathway: Talbutal Drug Metabolism (PW132536)